MNXR201973: reaction in the MetaNetX namespace

Reaction: 2 PMF [side 1] + serotonin [side 2] = 2 PMF [side 2] + serotonin [side 1]
Mass and charge balanced. Transport between compartments.
Compounds:
- PMF (MNXM01; mnx:PMF), H, charge 1, SMILES [H+]
- serotonin (MNXM357; chebi:350546), C10H13N2O, charge 1, SMILES [NH3+]CCC1=CNC2=C1C=C(O)C=C2

The same reaction in each source database:
- Rhea 73743: serotonin(in) + 2 H(+)(out) = serotonin(out) + 2 H(+)(in)
